D-glycerate
Type: small molecule
Organism: Homo sapiens
Identifier: CHEBI:16659

Targets:
- D-glycerate (small molecule) up-regulates the activity of 3-phosphonato-D-glycerate(3-) (small molecule) as its precursor. PMID 40467571